OptFlux repository model iOD907: Benzoate degradation and Butanoate metabolism and Carbon fixation pathways in prokaryotes and Fatty acid metabolism and Glyoxylate and dicarboxylate metabolism and Lysine degradation and Propanoate metabolism and Pyruvate metabolism and Synthesis and degradation of ketone bodies and Terpenoid backbone biosynthesis and Tryptophan metabolism and Valine, leucine and isoleucine degradation
Organism: Kluyveromyces lactis NRRL Y-1140
1 reaction and 1 gene.

reaction | equation | compartment | EC | gene rule | PMID
01155: R00238 C3 (2Acetyl-CoA<=>CoA+Acetoacetyl-CoA) | 2 C00024 Acetyl-CoA ⇌ C00332 Acetoacetyl-CoA + C00010 CoA | cytoplasmic | 2.3.1.9 | ERG10_KLULA_KLLA0D12056g | -